Ortholog: putative hydroxymethylpyrimidine transport system ATP-binding protein
KEGG ortholog K15600
Symbol: thiZ

[Pathways]
ABC transporters (map02010)
